Ortholog: nephronectin
KEGG ortholog K06824
Symbol: NPNT

[Pathways]
  ECM-receptor interaction (map04512)
  Integrin signaling (map04518)

[Genes in model organisms]
  Homo sapiens (human): NPNT
  Mus musculus (house mouse): Npnt
  Rattus norvegicus (rat): Npnt
  Danio rerio (zebrafish): LOC101884488, npnta

[Cross-references]
  GO: 0005201

[References]
  Brandenberger R et al. Identification and characterization of a novel extracellular matrix protein nephronectin that is associated with integrin alpha8beta1 in the embryonic kidney. J Cell Biol 154:447-58 (2001) doi:10.1083/jcb.200103069
